# Putative electron transfer flavoprotein FixB (Protein FixB, fixB, UniProt P31574)

Organism: Escherichia coli K-12

## Function
Required for anaerobic carnitine reduction. May bring reductant to CaiA.

## Reactions it takes part in
FixB protein => Putative electron transfer flavoprotein FixB